Phospholipid metabolism in Shigella dysenteriae serotype 1 (strain Sd197)

Class: Lipid metabolism

Member: Phosphate acyltransferase, gene plsX (SDY_2060), UniProt Q32EV0, EC 2.3.1.274
  a fatty acyl-[ACP] + phosphate = an acyl phosphate + holo-[ACP] [RHEA:42292]
  Location: Cytoplasm
  Function: Catalyzes the reversible formation of acyl-phosphate (acyl-PO(4)) from acyl-[acyl-carrier-protein] (acyl-ACP). This enzyme utilizes acyl-ACP as fatty acyl donor, but not acyl-CoA.
  Evidence for the pathway: by sequence model
Member: Glycerol-3-phosphate acyltransferase, gene plsY (SDY_3242), UniProt Q32BQ6, EC 2.3.1.15, 2.3.1.n5
  sn-glycerol 3-phosphate + an acyl-CoA = a 1-acyl-sn-glycero-3-phosphate + CoA [RHEA:15325]
  a fatty acyl-[ACP] + sn-glycerol 3-phosphate = a 1-acyl-sn-glycero-3-phosphate + holo-[ACP] [RHEA:42300]
  Location: Cell inner membrane; Multi-pass membrane protein
  Evidence for the pathway: by sequence model
